# trafficking protein particle complex subunit 5
KEGG ortholog K20280
Symbol: TRAPPC5, TRS31

[Functional classification]
KEGG Orthology (KO) > Brite Hierarchies > Protein families: genetic information processing > Membrane trafficking
Membrane trafficking > Endosome - Golgi transport > Tethering complex > TRAPP complex II
Membrane trafficking > Endoplasmic reticulum (ER) - Golgi transport > Forward pathways > TRAPP complex I

[Genes in model organisms]
Homo sapiens (human): TRAPPC5
Mus musculus (house mouse): Trappc5
Drosophila melanogaster (fruit fly): Trs31
Caenorhabditis elegans (nematode): trpp-5
Saccharomyces cerevisiae (budding yeast): TRS31
Arabidopsis thaliana (thale cress): AT5G58030
Rattus norvegicus (rat): Trappc5
Danio rerio (zebrafish): trappc5
Schizosaccharomyces pombe (fission yeast): trs31
Oryza sativa japonica (Japanese rice): P0456F08.1

[References]
Yip CK et al. Molecular architecture of the TRAPPII complex and implications for vesicle tethering. Nat Struct Mol Biol 17:1298-304 (2010) doi:10.1038/nsmb.1914
